(3R)-3-hydroxyhexatriacontanoyl-CoA (cpd47015) in ModelSEED biochemistry

formula C57H102N7O18P3S, charge -4, mass 1298.45; SMILES CCCCCCCCCCCCCCCCCCCCCCCCCCCCCCCCC[C@@H](O)CC(=O)SCCNC(=O)CCNC(=O)[C@H](O)C(C)(C)COP(=O)([O-])OP(=O)([O-])OC[C@H]1O[C@@H](n2cnc3c(N)ncnc32)[C@H](O)[C@@H]1OP(=O)([O-])[O-]; InChIKey VGSGXFXURMTRJX-AIPYJIRVSA-J

MetaCyc CPD-22022

Consumed in:
- (3R)-3-hydroxyhexatriacontanoyl-CoA <=> H2O + trans-hexatriaconta-2-enoyl-CoA (rxn58131)
- NADP + (3R)-3-hydroxyhexatriacontanoyl-CoA <=> NADPH + H+ + 3-oxohexatriacontanoyl-CoA (rxn60522)